AT2G37770, aldo-keto reductase family 4 member C9 (Arabidopsis thaliana)
============================================================

Lipid-related gene in the LIPID MAPS Proteome Database (LMP009810). Gene ID 818354. UniProt Q0PGJ6.

Synonyms: T8P21.32
EC Number: 1.1.1.-
Biophysicochemical Properties: Kinetic parameters: KM=1445 uM for benzaldehyde {ECO:0000269 PubMed:19616008}; KM=102 uM for 3-fluorobenzaldehyde {ECO:0000269 PubMed:19616008}; KM=270 uM for cinnamylaldehyde {ECO:0000269 PubMed:19616008}; KM=261 uM for 3-hydroxybenzaldehyde {ECO:0000269 PubMed:19616008}; KM=82 uM for isopropylbenzaldehyde {ECO:0000269 PubMed:19616008}; KM=4.4 uM for 9,10-phenanthrenequinone {ECO:0000269 PubMed:19616008}; KM=5.49 mM for 2-E-hexenal {ECO:0000269 PubMed:19616008}; KM=4 mM for 4-hydroxy-2-nonenal {ECO:0000269 PubMed:19616008}; KM=51 mM for malondialdehyde {ECO:0000269 PubMed:19616008}; KM=0.46 mM for methylglyoxal {ECO:0000269 PubMed:19616008}; KM=2.2 mM for glyceraldehyde {ECO:0000269 PubMed:19616008}; KM=10.2 mM for glyoxal {ECO:0000269 PubMed:19616008}; KM=2.8 mM for erythrose {ECO:0000269 PubMed:19616008}; KM=238 mM for xylose {ECO:0000269 PubMed:19616008}; KM=240 mM for arabinose {ECO:0000269 PubMed:19616008}; KM=760 mM for glucose {ECO:0000269 PubMed:19616008}; KM=121 mM for galactose {ECO:0000269 PubMed:19616008};
Function: Oxidoreductase acting on a broad range of substrates: reduces ketosteroids, aromatic aldehydes, ketones, sugars and other aliphatic aldehydes, and oxidizes hydroxysteroids. May function as detoxifiying enzyme by reducing a range of toxic aldehydes and ketones produced during stress. {ECO:0000269 PubMed:19616008}.
Induction: By drought, salt and cold stresses. {ECO:0000269 PubMed:19616008}.
Similarity: Belongs to the aldo/keto reductase family. {ECO:0000305}.
BioCyc pathways: detoxification of reactive carbonyls in chloroplasts; methylglyoxal degradation III; traumatin and (Z)-3-hexen-1-yl acetate biosynthesis
GO function: alcohol dehydrogenase (NADP+) activity (IDA); aldo-keto reductase (NADP) activity (IDA); NADP+ binding (IDA); steroid dehydrogenase activity (IDA)
GO process: oxidation-reduction process (IDA); response to cold (IEP); response to salt stress (IEP); response to toxic substance (IEA); response to water deprivation (IEP)
GO component: chloroplast (IDA)
Domains: Aldo/keto reductase; Aldo/keto reductase subgroup; Aldo/keto reductase, conserved site; NADP-dependent oxidoreductase domain